Signaling by Ligand-Responsive EGFR Variants in Cancer

Organism: Homo sapiens
Source: Reactome R-HSA-5637815

Parent pathway: Signaling by EGFR in Cancer
Contains the pathways:
- Constitutive Signaling by Ligand-Responsive EGFR Cancer Variants

Ligand-responsive EGFR cancer variants harbor mutations in the kinase domain or point mutations in the extracellular domain. These altered EGFR proteins are able to signal in the absence of ligands, but their ligand binding ability is preserved and downstream signaling is potentiated when ligand is available (Greulich et al. 2005, Lee et al. 2006).
Evidence (PubMed): 16187797, 17177598

Members (sub-pathways included) (19): CBL, CDC37, EGF, EGFR, GAB1, GRB2, HRAS, HSP90AA1, KRAS, NRAS, PIK3CA, PIK3R1, PLCG1, RPS27A, SHC1, SOS1, UBA52, UBB, UBC